Basic Helix-Loop-Helix Factor Hand2 Regulates Autonomic Nervous System Development
The Basic Helix-Loop-Helix Factor Hand2 Regulates Autonomic Nervous System Development. Yuka Morikawa, et al. Dev Dyn. ;234(3):613-621. PMC2653092, F5

During ANS development, transcription factors act in a network to induce other transcription factors. BMP is an inductive cue for the SNS lineage and activates the expression of the transcription factors Phox2b (; ), Mash1 (; ) and Hand2 (). The bHLH factor Mash1, is able to cross-activate the paired homeodomain transcription factor Phox2b (; ) which is required for maintenance of Mash1 expression () and for expression of another bHLH factor Hand2 (). Hand2 activates Phox2b (), itself and Mash1 (this study). These three factors together activate the expression of the neuronal structural genes. Each factor activates different pathways that converge during autonomic neuronal development.Generic neuronal pathway: Expression of Mash1 is sufficient for the expression of generic neuronal structural genes such as TuJ1 and NF160 (). Mash1 is required for the expression of the noradrenergic biosynthetic genes TH, DBH () and peripherin () but transcription regulation of these genes must be indirect since Mash1 expression stops at mid-gestation (). Neuronal type selection: Phox2b regulates expression of the zinc finger factor GATA3 () and Phox2a (). Phox2a/b and Gata3 directly regulate the expression of noradrenergic biosynthetic enzymes TH and DBH in sympathetic neurons (; ; ) and may regulate other neuronal genes in parasympathetic and enteric neurons. Peripheral pathway: Hand2 is only expressed in the ANS lineages of the nervous system suggesting a role in its specification (; ). Ectopic expression of Hand2 activates the PNS program and regulates the expression of TH in the SNS. The ability of Hand2 to activate Mash1 is p300/CBP dependent.

Possible Homo sapiens genes, matched automatically to the figure's text: PHOX2B, HAND2, PHOX2A, GATA3, TH, DBH
